Reaction: 3-Bromo-1-propanol (MNXM164214) + H2O (WATER) = H(+) (MNXM1) + propane-1,3-diol (MNXM2861) + bromide (MNXM740736)
Mass and charge balanced.

The same reaction in each source database:
- SABIO-RK: H2O + 3-Bromo-1-propanol = Br- + 1,3-Propanediol

Names: haloalkane dehalogenase
EC numbers: 3.8.1.5 (haloalkane dehalogenase)
Source identifiers: SABIO-RK 7259
MetaNetX MNXR133330
